Curated chemical-gene interactions, Comparative Toxicogenomics Database
Organism: Rattus norvegicus

The compound results in increased expression of mRNA:
- Fbxo32, Usp16, Usp2, Usp28 (PMID 24124592)

Interactions in context:
- [Dexamethasone co-treated with the compound] results in increased phosphorylation of AKT1 protein (PMID 24124592)
- the compound inhibits the reaction [Dexamethasone results in increased expression of FBXO32 mRNA] (PMID 24124592)

Effects on cell and tissue processes:
- [Indomethacin affects carboxylic acid metabolic process] which results in decreased abundance of the compound, in Urine (PMID 36868495)
- [[Polychlorinated Biphenyls results in increased abundance of [Polychlorinated Biphenyls co-treated with Chlorodiphenyl (54% Chlorine)]] which affects fatty acid metabolic process] which results in decreased abundance of the compound, in Plasma (PMID 34994547)

Compound: beta-hydroxyisovaleric acid (MeSH C004961)
